Reaction: a long-chain (2E)-2-methyl-2-enoyl-CoA + H2O = a long-chain (3S)-3-hydroxy-2-methylacyl-CoA
Not balanced or not checked.
Compounds:
- a long-chain (2E)-2-methyl-2-enoyl-CoA (MNXM1134478; metacycM:Long-Chain-2-Methyl-2E-enoyl-CoA), C35H55N7O17P3S*, charge -4, SMILES [*]CCCCCCCCCC/C=C(\C)C(=O)SCCNC(=O)CCNC(=O)[C@H](O)C(C)(C)COP(=O)([O-])OP(=O)([O-])OC[C@H]1O[C@@H](N2C=NC3=C2N=CN=C3N)[C@H](O)[C@@H]1OP(=O)([O-])[O-]
- H2O (WATER; mnx:WATER), H2O, charge 0, SMILES [H]O[H]
- a long-chain (3S)-3-hydroxy-2-methylacyl-CoA (MNXM1134482; metacycM:Long-Chain-3S-Hydroxy-2-Methyl-CoAs), C35H57N7O18P3S*, charge -4, SMILES [*]CCCCCCCCCC[C@H](O)C(C)C(=O)SCCNC(=O)CCNC(=O)[C@H](O)C(C)(C)COP(=O)([O-])OP(=O)([O-])OC[C@H]1O[C@@H](N2C=NC3=C2N=CN=C3N)[C@H](O)[C@@H]1OP(=O)([O-])[O-]

The same reaction in each source database:
- MetaCyc: a long-chain (3S)-3-hydroxy-2-methylacyl-CoA <=> a long-chain (2E)-2-methyl-2-enoyl-CoA + H2O

Names: enoyl-CoA hydratase
EC numbers: 4.2.1.17 (enoyl-CoA hydratase)
Source identifiers: MetaCyc RXN-21781
MetaNetX MNXR193409
